Reaction: Amaranthin + 3 H(+) + H2O = cyclo-Dopa-glucuronylglucoside + betalamic acid
Mass and charge balanced.
Compounds:
- Amaranthin (MNXM1371746; seedM:cpd05444), C30H31N2O19, charge -3, SMILES O=C([O-])C1=N[C@H](C(=O)[O-])CC(C/C=[N+]2/C3=CC(O)=C(O[C@@H]4O[C@H](CO)[C@@H](O)[C@H](O)[C@H]4O[C@@H]4O[C@H](C(=O)[O-])[C@@H](O)[C@H](O)[C@H]4O)C=C3C[C@H]2C(=O)[O-])=C1
- H(+) (MNXM1; mnx:PROTON), H, charge 1, SMILES [H+]
- H2O (WATER; mnx:WATER), H2O, charge 0, SMILES [H]O[H]
- cyclo-Dopa-glucuronylglucoside (MNXM6228; chebi:81317), C21H27NO15, charge 0, SMILES O=C(O)[C@@H]1CC2=C(C=C(O)C(O[C@@H]3O[C@H](CO)[C@@H](O)[C@H](O)[C@H]3O[C@@H]3O[C@H](C(=O)O)[C@@H](O)[C@H](O)[C@H]3O)=C2)N1
- betalamic acid (MNXM732452; chebi:27483), C9H9NO5, charge 0, SMILES O=C/C=C1/C=C(C(=O)O)N[C@H](C(=O)O)C1

The same reaction in each source database:
- ModelSEED: H+ + Betalamic acid + cyclo-Dopa-glucuronylglucoside = H2O + Amaranthin

Names: R08818

Source identifiers: ModelSEED rxn15801
MetaNetX MNXR196211
